CPSF6 (cleavage and polyadenylation specific factor 6, 68kDa)
Signalling relations curated in SPIKE. Organism: Homo sapiens.

Member of: CF I (complex)
Upstream: ATM regulates (effect not stated) CPSF6 by phosphorylation. Shelly [Matsuoka 2007, PMID 17525332]
Interacts with: ARMC7 (IP) [PMID 16189514, 16713569]; EWSR1 (IP) [PMID 16189514, 16713569]; WWOX [PMID 16055720]; UBAC1 (IP) [PMID 16189514, 16713569]; WWP2 (IP) [PMID 16189514, 16713569]; WWP1 (IP) [PMID 16189514, 16713569]; PAK2 (Y2H) [PMID 17145710, 17353931]; PAX6 (IP) [PMID 16713569]; ANAPC11 (IP) [PMID 16713569]; UBQLN4 (IP) [PMID 16713569]; EYA3 (IP) [PMID 16713569]; KLHL12 (IP) [PMID 16189514, 16713569]; NCK2 (IP) [PMID 16189514, 16713569]; KHSRP (IP) [PMID 16713569]; HLA-B (Y2H) [PMID 17145710, 17353931]; GIN1 (Y2H) [PMID 16189514]; PFDN1 (IP) [PMID 16713569]; PCF11 (IP) [PMID 16713569]; RELB (Y2H) [PMID 14743216, 17145710]; CAMSAP2 (IP) [PMID 16713569]; FOXA3 (IP) [PMID 16713569]; IKBKE (Y2H) [PMID 17145710, 17353931]; NUDT21 (IP) [PMID 16189514, 16713569]; RNPS1 (Y2H) [PMID 17145710, 17353931]; NCBP2 (IP) [PMID 16713569]
Interacts with: PLSCR1 (IP) [PMID 16189514, 16713569]; LDB3 (IP) [PMID 16713569]; WBP4 [PMID 16055720]